BSG: pathway-derived functional interactions
Reactome functional interaction network. Organism: Homo sapiens.

- BSG acts on [activation] MAPK1, MAPK3.
- BSG is acted on by [activation] PPIB.
- BSG is acted on by [expression control] EGR2, TAL1, TFAP2A.
- BSG is functionally linked, without direction, to [same complex, shared input] ATP1B1, ATP1B2, ATP1B3, CAV1, ITGA3, ITGA6, ITGB1, L1CAM, MAG, MMP1, PPIA, PPIL2, SDC1, SLC16A1, SLC16A3, SLC16A8, SLC3A2, SLC7A10, SLC7A11, SLC7A5, SLC7A6, SLC7A7, SLC7A8, SLC7A9, SPN.